Pathway: spermidine biosynthesis
Organism: Mycobacterium bovis (strain ATCC BAA-935 / AF2122/97)

Class: Amine and polyamine biosynthesis

Sub-pathway: spermidine from putrescine
Step 1 of 1: Polyamine aminopropyltransferase, gene speE (BQ2027_MB2632), UniProt Q7TY95, EC 2.5.1.16
  S-adenosyl 3-(methylsulfanyl)propylamine + putrescine = S-methyl-5'-thioadenosine + spermidine + H(+) [RHEA:12721]
  Location: Cell membrane; Multi-pass membrane protein
  Evidence for the pathway: by sequence model
